FLT4 (fms related receptor tyrosine kinase 4)
Homo sapiens, PhosphoSitePlus kinase-substrate dataset

Notation: residue and position, then seven residues on each side, with modifiable residues in lower case

Substrates (1):
- GLO1 (glyoxalase I): Y136 GIAVPDVysACkRFE in Glyoxalase (in vivo and in vitro)
